A model for cholinergic input induction of dauer recovery
A common muscarinic pathway for diapause recovery in the distantly related nematode species Caenorhabditis elegans and Ancylostoma caninum. Heidi A. Tissenbaum, et al. Proc Natl Acad Sci U S A. 2000 Jan 4;97(1):460-465. PMC26685, F3

A model for cholinergic input induction of dauer recovery. In dauer pheromone or in a daf-7 mutant, the DAF-7 TGF-β ligand is not produced by the ASI sensory/secretory neuron. Therefore, there is no activation of the DAF-1 and DAF-4 TGF-β receptors or downstream DAF-8 and DAF-14 Smad proteins, and this results in high DAF-3 Smad activity in signaling cells or target tissues. In pheromone without muscarinic agonists, no insulin-like signal is released, causing less insulin receptor signal transduction to the transcription factor DAF-16, which, in combination with unregulated DAF-3, induces dauer arrest. Under pheromone-induced or daf-7 mutation-induced dauer induction conditions, muscarinic stimulation causes release of an insulin-like DAF-2 ligand, which stimulates the DAF-2/AGE-1-signaling pathway to DAF-16 inactivation. Because daf-7 mutants can recover in muscarinic agonists, the TGF-β signaling pathway is not required for dauer recovery. Under normal conditions of dauer recovery upon release from pheromone and addition of food and low temperature, we suggest that acetylcholine released via temperature or food pathways binds to the muscarinic receptor on the insulin-like signaling cell to cause an increase in insulin release. We suggest that temperature is coupled via the interneurons AIY and AIZ to the DAF-2 insulin-like signaling pathway rather than the TGF-β signaling pathway because mutations in the thermoregulatory gene ttx-3 can suppress mutations in daf-7 and not mutations in daf-2 (ref. ; O. Hobert and G.R., unpublished observations).

Text mining of the figure suggests these Caenorhabditis elegans genes: daf-7, daf-2, daf-1, daf-4
